1-[[2-(acetylamino)-2-carboxyethyl]thio]-2-amino-3-oxo-8-formyl-3H-phenoxiazine (cpd33480) in ModelSEED biochemistry

formula C18H14N3O6S, charge -1, mass 400.385; SMILES CC(=O)N[C@@H](CSc1c2nc3cc(C=O)ccc3oc-2cc(=O)c1N)C(=O)[O-]; InChIKey CBXHEDPBKOZZSI-NSHDSACASA-M

Synonyms: (2R)-2-acetamido-3-[(2-amino-8-formyl-3-oxo-3H-phenoxazin-1-yl)sulfanyl]propanoate; grixazone A; grixazone A anion

MetaCyc CPD-14874; ChEBI 73482

Formed in:
- 2 O2 + Acetylcysteine + 2 3-amino-4-hydroxybenzaldehyde => 3 H2O + Formate + H+ + 1-[[2-(acetylamino)-2-carboxyethyl]thio]-2-amino-3-oxo-8-formyl-3H-phenoxiazine (rxn42994)
Consumed in:
- H2O + NAD + 1-[[2-(acetylamino)-2-carboxyethyl]thio]-2-amino-3-oxo-8-formyl-3H-phenoxiazine => NADH + 2 H+ + Grixazone B (rxn42185)